# SRSF1
Organism: Homo sapiens

Complexes listed under this subunit:
- SRSF1, SRPK1 [PDB; PDB:3beg]
- SRSF1 x2, TNPO3 x2 [PDB; PDB:4c0o]